Autographiviridae HNH endonuclease
KEGG ortholog K27323

## Functional classification
- KEGG Orthology (KO) > Not Included in Pathway or Brite > Unclassified: genetic information processing > Viral proteins
